Acsl1 (Long-chain-fatty-acid--CoA ligase 1, P18163), Rattus norvegicus
============================================================

Lipid metabolism enzyme curated in SwissLipids (SLP:000001018). Curated reactions: 8.

1. CoA + phytanate + ATP => diphosphate + AMP + phytanoyl-CoA (RHEA:21381)
2. CoA + ATP + hexadecanoate => hexadecanoyl-CoA + diphosphate + AMP (RHEA:30752)
3. ATP + pristanate + CoA => diphosphate + pristanoyl-CoA + AMP (RHEA:47265)
4. ATP + CoA + (5Z,8Z,11Z,14Z)-eicosatetraenoate => (5Z,8Z,11Z,14Z)-eicosatetraenoyl-CoA + AMP + diphosphate (RHEA:19714)
5. 1 CoA + 1 14,15-epoxy-(5Z,8Z,11Z)-eicosatrienoate + 1 ATP => 1 14,15-epoxy-(5Z,8Z,11Z)-eicosatrienoyl-CoA + 1 diphosphate + 1 AMP (RHEA:52017)
6. 1 ATP + 1 5-hydroxy-(6E,8Z,11Z,14Z)-eicosatetraenoate + 1 CoA => 1 5-HETE-CoA + 1 AMP + 1 diphosphate (RHEA:52109)
7. 1 12-hydroxy-(5Z,8Z,10E,14Z)-eicosatetraenoate + 1 CoA + 1 ATP => 1 diphosphate + 1 AMP + 1 12-hydroxy-(5Z,8Z,10E,14Z)-eicosatetraenoyl-CoA (RHEA:52113)
8. 1 ATP + 1 15-hydroxy-(5Z,8Z,11Z,13E)-eicosatetraenoate + 1 CoA => 1 AMP + 1 diphosphate + 1 15-hydroxy-(5Z,8Z,11Z,13E)-eicosatetraenoyl-CoA (RHEA:52117)